A KEGG ortholog group

## Functional classification
- KEGG Orthology (KO) > Brite Hierarchies > Protein families: signaling and cellular processes > Transporters
- Transporters > Other transporters > Electrochemical potential-driven transporters

This ortholog is heavy metal efflux system protein.
KEGG ortholog K15726
Symbol: czcA, cusA, cnrA

## Genes in model organisms
- Pseudomonas aeruginosa PAO1: czcA
- Synechocystis sp. PCC 6803: slr6043

## Cross-references
- COG: COG3696
- TC: 2.A.6.1

## References
- Legatzki A et al. Interplay of the Czc system and two P-type ATPases in conferring metal resistance to Ralstonia metallidurans. J Bacteriol 185:4354-61 (2003) doi:10.1128/JB.185.15.4354-4361.2003
- Rensing C et al. New functions for the three subunits of the CzcCBA cation-proton antiporter. J Bacteriol 179:6871-9 (1997) PMID:9371429
- Diels L et al. The czc operon of Alcaligenes eutrophus CH34: from resistance mechanism to the removal of heavy metals. J Ind Microbiol 14:142-53 (1995) PMID:7766206
